Relations between molecules in a Homo sapiens pathway from PathBank.
These relations were computed from reaction records, so a cited paper may support only one of the underlying steps.

Each of ABCC8, ABCC9, KCNA5, KCND3, KCNE1, KCNE2, KCNH2, KCNIP2, KCNJ11, KCNJ2, KCNJ3, KCNJ4, KCNJ5, KCNJ8, KCNK1, KCNQ1 catalyses a step that precedes the step catalysed by ATP1A1, ATP1A2, ATP1A3, ATP1A4, ATP1B1, ATP1B2, ATP1B3, FXYD2 [PMID 2430951, 2477373, 2559024, 2838329, 8798450, 8918259 and 64 more]; HCN4.
Each of ALG10B, SNTA1, SNTB1, SNTB2 catalyses a step that precedes the step catalysed by ATP1A1, ATP1A2, ATP1A3, ATP1A4, ATP1B1, ATP1B2, ATP1B3, FXYD2, HCN4.
Each of ATP1A1, ATP1A2, ATP1A3, ATP1A4, ATP1B1, ATP1B2, ATP1B3, FXYD2 catalyses a step that precedes the step catalysed by ABCC8, ABCC9, KCNA5, KCND3, KCNE1, KCNE2, KCNH2, KCNIP2, KCNJ11, KCNJ2, KCNJ3, KCNJ4, KCNJ5, KCNJ8, KCNK1, KCNQ1 [PMID 2430951, 2477373, 2559024, 2838329, 8798450, 8918259 and 64 more]; ALG10B, SNTA1, SNTB1, SNTB2; DLG1, SCN5A, SCNN1A, SCNN1B, SCNN1D, SCNN1G [PMID 1309946, 1325650, 2430951, 2477373, 2559024, 2838329 and 51 more]; SLC8A1 [PMID 1374913, 2430951, 2477373, 2559024, 2838329, 8021246 and 12 more].
Each of CACNA1C, CACNA2D2, CACNB1, TRPV5 catalyses a step that precedes the step catalysed by RYR2; SLC8A1 [PMID 1309948, 1374913, 2457808, 2844759, 5961668, 6218823 and 54 more].
Each of CACNA1G, CACNA1H catalyses a step that precedes the step catalysed by RYR2, SLC8A1.
Each of DLG1, SCN5A, SCNN1A, SCNN1B, SCNN1D, SCNN1G catalyses a step that precedes the step catalysed by ATP1A1, ATP1A2, ATP1A3, ATP1A4, ATP1B1, ATP1B2, ATP1B3, FXYD2 [PMID 1309946, 1325650, 2430951, 2477373, 2559024, 2838329 and 51 more]; HCN4.
HCN4 catalyses a step that precedes the step catalysed by ABCC8, ALG10B, DLG1, KCNA5, KCND3, KCNE1, KCNE2, KCNH2, KCNIP2, KCNJ2, KCNJ3, KCNJ4, KCNJ5, KCNJ8, KCNK1, KCNQ1, SCN5A, SCNN1A, SCNN1B, SCNN1D, SCNN1G, SLC8A1, SNTA1, SNTB1, SNTB2; ABCC9, KCNJ11 [PMID 9023774, 9230439, 9452476, 9831708, 10025409, 10219239 and 55 more].
SLC8A1 catalyses a step that precedes the step catalysed by ATP1A1, ATP1A2, ATP1A3, ATP1A4, ATP1B1, ATP1B2, ATP1B3, FXYD2 [PMID 1374913, 2430951, 2477373, 2559024, 2838329, 8021246 and 12 more]; CACNA1C, CACNA2D2, CACNB1, TRPV5 [PMID 1309948, 1374913, 2457808, 2844759, 5961668, 6218823 and 54 more]; CACNA1G, CACNA1H, HCN4.
Each of ABCC8, ABCC9, KCNA5, KCND3, KCNE1, KCNE2, KCNH2, KCNIP2, KCNJ11, KCNJ2, KCNJ3, KCNJ4, KCNJ5, KCNJ8, KCNK1, KCNQ1 controls transport of the chemical potassium(1+) [PMID 9023774, 9230439, 9452476, 9831708, 10025409, 10219239 and 51 more].
Each of ALG10B, DLG1 controls transport of the chemical potassium(1+).
Each of ATP1A1, ATP1A2, ATP1A3, ATP1A4, ATP1B1, ATP1B2, ATP1B3 controls transport of the chemical sodium(1+) [PMID 2430951, 2477373, 2559024, 2838329, 8798450, 8918259 and 7 more]; potassium(1+) [PMID 2430951, 2477373, 2559024, 2838329, 8798450, 8833915 and 10 more].
Each of CACNA1C, CACNA2D2 controls transport of the chemical calcium(2+) [PMID 1309948, 2457808, 2844759, 5961668, 6218823, 7641683 and 63 more].
Each of CACNA1G, CACNA1H controls transport of the chemical calcium(2+).
Each of CACNB1, TRPV5 controls transport of the chemical calcium(2+) [PMID 1309948, 2457808, 2844759, 5961668, 6218823, 8107964 and 49 more].
FXYD2 controls transport of the chemical potassium(1+), sodium(1+) [PMID 2430951, 2477373, 2559024, 2838329, 8798450, 8918259 and 7 more].
HCN4 controls transport of the chemical sodium(1+); potassium(1+) [PMID 9023774, 9230439, 9452476, 9831708, 10025409, 10219239 and 51 more].
RYR2 controls transport of the chemical calcium(2+) [PMID 2298749, 2321095, 2536303, 7588753, 8809036, 9395096 and 10 more].
Each of SCN5A, SCNN1A, SCNN1B, SCNN1D, SCNN1G controls transport of the chemical sodium(1+) [PMID 1309946, 1325650, 7720699, 8626462, 8987816, 9037075 and 38 more].
SLC8A1 controls transport of the chemical calcium(2+), sodium(1+) [PMID 1374913, 8021246, 12406570, 20298697, 26421717].
Each of SNTA1, SNTB1, SNTB2 controls transport of the chemical sodium(1+).
Found in complexes with one another: ATP1A1, ATP1A2, ATP1A3, ATP1A4, ATP1B1, ATP1B2, ATP1B3, FXYD2 [PMID 14681455, 18075585, 19542013, 21228272, 25772291, 35803952 and 1 more].
Found in complexes with one another: ABCC8, ABCC9, KCNJ11, KCNJ8 [PMID 9182806, 9382894, 9488482, 9831708, 10194514, 14681455 and 6 more].
Found in complexes with one another: SCN5A, SNTA1, SNTB1, SNTB2 [PMID 14681455, 19899002, 29068540].
Found in complexes with one another: ALG10B, KCNE2, KCNH2 [PMID 10219239, 14681455].
Found in complexes with one another: CACNA1C, CACNA2D2, CACNB1.
Found in complexes with one another: CACNA1G, CACNA1H.
Found in complexes with one another: DLG1, KCNA5.
Found in complexes with one another: KCND3, KCNIP2.
Found in complexes with one another: KCNE1, KCNQ1 [PMID 12623297, 14681455, 20974964, 25037568].
Found in complexes with one another: KCNJ2, KCNJ4.
Found in complexes with one another: KCNJ3, KCNJ5 [PMID 9478984, 9765280, 14681455].
Found in complexes with one another: TPM1, TPM2.

Genes (45): ABCC8, ABCC9, ALG10B, ATP1A1, ATP1A2, ATP1A3, ATP1A4, ATP1B1, ATP1B2, ATP1B3, CACNA1C, CACNA1G, CACNA1H, CACNA2D2, CACNB1, DLG1, FXYD2, HCN4, KCNA5, KCND3, KCNE1, KCNE2, KCNH2, KCNIP2, KCNJ11, KCNJ2, KCNJ3, KCNJ4, KCNJ5, KCNJ8, KCNK1, KCNQ1, RYR2, SCN5A, SCNN1A, SCNN1B, SCNN1D, SCNN1G, SLC8A1, SNTA1, SNTB1, SNTB2, TPM1, TPM2, TRPV5
Small molecules (3): calcium(2+); potassium(1+); sodium(1+)

Pathway: Mexiletine Action Pathway